# hsa-miR-134-5p

Organism: Homo sapiens
Source: miRTarBase
Content: experimentally tested microRNA to target interactions; genes are those of the organism named

Repressed targets with strong evidence (19):
- ABCC1 (ATP binding cassette subfamily C member 1 (ABCC1 blood group)): qRT-PCR, Western blot, Northern blot; PMID 20371173
- ANGPTL4 (angiopoietin like 4): Immunoblot, Immunoprecipitaion, Luciferase reporter assay, qRT-PCR, Western blot (site GCCUCAAUGGCGGACUCAGUCACA, GCCUCAAUGGCGGACUCGACUGUA); PMID 26546816
- BDNF (brain derived neurotrophic factor): Luciferase reporter assay, Western blotting, qRT-PCR, Flow cytometry (site UCUCCCUGGUCCCCCUCAGCUCACU); PMID 38579169
- ERBB2 (erb-b2 receptor tyrosine kinase 2): Luciferase reporter assay; PMID 24148764
- FOXM1 (forkhead box M1): Luciferase reporter assay, Western blot (site AUUAUGCAAAAGUAGCAGUCACA, AUUAUGCAAAAGUAGGUGACUCA); PMID 23010597
- GOLPH3 (golgi phosphoprotein 3): Luciferase reporter assay, qRT-PCR, Western blot; PMID 28260021
- HDAC5 (histone deacetylase 5): Luciferase reporter assay, Microarray, Western blotting (site CUAUUAAAAACGAAAAGUCACAC); PMID 32783377
- ITGB1 (integrin subunit beta 1): Luciferase reporter assay, Microarray, qRT-PCR (site AGUAGCAAUUUCCAUAGUCACAG, AUCUUGUUUCACACUAGUCACAU); PMID 24498348
- KRAS (KRas proto-oncogene, GTPase): Luciferase reporter assay, qRT-PCR, Western blot (site UAUCUAGUCACAUAAAU, CACUGAGUCACAUCAGA); Immunoblot, Luciferase reporter assay, qRT-PCR, Western blot (site GGCUCUAUUUAACUGAGUCACAC); Immunohistochemistry, Luciferase reporter assay, qRT-PCR, Western blot (site AUUAGUCAUUUGUUUGACUAUAC, AUUACUAUGAACUAGGUCAUAAC); Luciferase reporter assay, Western blot, qRT-PCR,  (site C------U-A---AGUCAC, U-A-C-AGUCAC); PMID 23775631, 24440911, 27830015, 27012554
- MAGI2 (membrane associated guanylate kinase, WW and PDZ domain containing 2): Luciferase reporter assay, Microarray, qRT-PCR, Western blot (site aaacucuaguuugcacaguucaca, uuccauguauuaa-uagucaca); PMID 24258346
- NANOG (Nanog homeobox): Immunohistochemistry, qRT-PCR, Western blot; PMID 23467648
- OPRM1 (opioid receptor mu 1): Immunoblot, Immunohistochemistry, In situ hybridization, Luciferase reporter assay, qRT-PCR; PMID 22865422
- PAK2 (p21 (RAC1) activated kinase 2): Luciferase reporter assay, qRT-PCR, Western blot; PMID 26363097
- PUM2 (pumilio RNA binding family member 2): Immunofluorescence, Luciferase reporter assay, qRT-PCR, Western blot; PMID 25097251
- RAB27A (RAB27A, member RAS oncogene family): Luciferase reporter assay (site GAUUCAGAAUUUUGCAGUCACA, AUGUUCAUAUUGAAGCAGUCACA); PMID 28043921
- STAT5B (signal transducer and activator of transcription 5B): Immunoblot, Luciferase reporter assay, qRT-PCR, Western blot (site UCCUAUGCAGAGUUACAGUCACA); PMID 24440911
- VEGFA (vascular endothelial growth factor A): ELISA, Luciferase reporter assay (site TCCCTGATCGGTGACAGTCACT); PMID 18320040
- VIM (vimentin): Luciferase reporter assay, qRT-PCR, Western blot; PMID 26137169
- ZDHHC9 (zDHHC palmitoyltransferase 9): Luciferase reporter assay (site TTTTCTTTGGTCTTTAGTCACC, GTGGCAGAAGATGTCAGTCACC); PMID 24127608

Weak evidence from HITS-CLIP, PMID 19536157 (4):
- BTNL3 (butyrophilin like 3)
- FMNL2 (formin like 2)
- SH2D5 (SH2 domain containing 5)
- SOX17 (SRY-box transcription factor 17)

Weak evidence from HITS-CLIP, PMID 23313552 (4):
- INTS7 (integrator complex subunit 7)
- IL6ST (interleukin 6 cytokine family signal transducer)
- ALPI (alkaline phosphatase, intestinal)
- MNT (MAX network transcriptional repressor)

Weak evidence from HITS-CLIP, PMID 23824327 (34):
EIF4EBP2, SLC6A6, RCAN1, GNL1, ZNF106, POT1, ADAT1, FMO4, CERS4, ARHGAP18, SMAD6, POLA2, IL17REL, UPF3A, DCP2, KAT6B, SMOC1, MAPKAPK5, AP5M1, TP53INP1, A1CF, ZNF621, BBS1, SSX5, ZNF440,
HSPD1, LHFPL2, HIVEP3, MED28, SLC25A45, HYCC2, RBBP5, SMOC2, GABRB2

Weak evidence from HITS-CLIP, PMID 24906430 (2):
KIAA0040, FEM1A

Weak evidence from HITS-CLIP, PMID 28735896 (3):
CMTM6 MRNIP TULP4

Weak evidence from PAR-CLIP, HITS-CLIP, PMID 21572407 (1):
- USP48 (ubiquitin specific peptidase 48)

Weak evidence from PAR-CLIP, PMID 20371350 (5):
- CCNG1 (cyclin G1)
- PIGP (phosphatidylinositol glycan anchor biosynthesis class P)
- MKNK2 (MAPK interacting serine/threonine kinase 2)
- RFC5 (replication factor C subunit 5)
- SRSF2 (serine and arginine rich splicing factor 2)

Weak evidence from PAR-CLIP, PMID 21572407 (3):
EGLN1, TMEM101, USP13

Weak evidence from PAR-CLIP, PMID 22012620 (1):
- AKAP17A (A-kinase anchoring protein 17A)

Weak evidence from PAR-CLIP, PMID 22100165 (2):
- AKR7A2 (aldo-keto reductase family 7 member A2)
- USP37 (ubiquitin specific peptidase 37)

Weak evidence from PAR-CLIP, PMID 23446348 (5):
- POLR2F (RNA polymerase II, I and III subunit F)
- F8A2 (coagulation factor VIII associated 2)
- F8A3 (coagulation factor VIII associated 3)
- CA12 (carbonic anhydrase 12)
- TRMO (tRNA methyltransferase O)

Weak evidence from PAR-CLIP, PMID 23592263 (5):
ATXN7L3B KCTD5 PEX26 TSC22D2 TULP1

Weak evidence from PAR-CLIP, PMID 24398324 (4):
LRIG2, PLAGL2, TJAP1, TXNIP

Weak evidence from PAR-CLIP, PMID 26701625 (7):
- ELFN2 (extracellular leucine rich repeat and fibronectin type III domain containing 2)
- SERTAD2 (SERTA domain containing 2)
- ISCU (iron-sulfur cluster assembly enzyme)
- NIBAN2 (niban apoptosis regulator 2)
- KMT2D (lysine methyltransferase 2D)
- NPM1 (nucleophosmin 1)
- FIBCD1 (fibrinogen C domain containing 1)

Weak evidence from PAR-CLIP, PMID 27292025 (4):
- COX8A (cytochrome c oxidase subunit 8A)
- ERGIC1 (endoplasmic reticulum-golgi intermediate compartment 1)
- POTED (POTE ankyrin domain family member D)
- SURF4 (surfeit 4)
